Causal activity model. Organism: Mus musculus.

1. activity of Myoparr [PMID 30622218]
   is causally upstream of or within skeletal muscle fiber development [PMID 30622218]
2. RNA polymerase II core promoter sequence-specific DNA binding, enabled by Myoparr [PMID 30622218]
   part of: myoblast fate specification [PMID 30622218]
3. activity of Myoparr [PMID 30622218]
   is causally upstream of or within, positive effect (+) step 4 (gene expression) [PMID 30622218]
4. gene expression
   part of: cell cycle [PMID 30622218]
   myogenic microRNA expression
5. activity of Myoparr [PMID 30622218]
   is causally upstream of or within, positive effect (+) step 6 (gene expression) [PMID 30622218]
6. gene expression
   input: Myog [PMID 30622218]
   part of: myoblast fate specification [PMID 30622218]
7. activity of Myoparr [PMID 30622218]
   is causally upstream of or within step 8 (protein-containing complex assembly) [PMID 30622218]
8. protein-containing complex assembly
   input: Kat2b [PMID 30622218]; Ddx17 [PMID 30622218]
9. protein binding, enabled by Myoparr [PMID 30622218]
   input: Ddx17 [PMID 30622218]
10. lncRNA binding, enabled by Ddx17 [PMID 30622218]
   input: Myoparr [PMID 30622218]

Gene products: Ddx17, Kat2b, Myog, Myoparr

Model: Myoparr PMID:30622218